Reaction: UDP-N-acetyl-alpha-D-mannosamine = UDP-N-acetyl-alpha-D-glucosamine
Not balanced or not checked.
Compounds:
- UDP-N-acetyl-alpha-D-mannosamine (MNXM1094408; biggM:udpacman)
- UDP-N-acetyl-alpha-D-glucosamine (MNXM1104529; chebi:57705), C17H25N3O17P2, charge -2, SMILES CC(=O)N[C@H]1[C@@H](OP(=O)([O-])OP(=O)([O-])OC[C@H]2O[C@@H](N3C=CC(=O)NC3=O)[C@H](O)[C@@H]2O)O[C@H](CO)[C@@H](O)[C@@H]1O

The same reaction in each source database:
- BiGG: UDP-N-acetyl-alpha-D-mannosamine = UDP-N-acetyl-D-glucosamine

Names: UDP-N-acetylglucosamine 2-epimerase

Source identifiers: BiGG UDPGLUNAC2E
MetaNetX MNXR163201
